RAB5C (Homo sapiens): relations recorded in Comparative Toxicogenomics Database
Pathway Commons computed the links between genes from records about chemicals. Many just mean that two genes share a chemical or a treatment in the cited papers.

RAB5C has its expression controlled by PPARA [PMID 19710929].
RAB5C has its state changed by OGA.
RAB5C is affected by (-)-epigallocatechin 3-gallate [PMID 31195006]; 2-amino-14,16-dimethyloctadecan-3-ol [PMID 32044396]; 4,4'-sulfonyldiphenol [PMID 34186270]; 5-aza-2'-deoxycytidine [PMID 17908484]; Copper [PMID 24690739]; FR900359 [PMID 37730182]; Glyphosate [PMID 31295307]; acrolein [PMID 32699268, 32845096]; all-trans-retinoic acid [PMID 15498508, 33167477]; alpha-pinene [PMID 32699268]; aristolochic acid A [PMID 33212167]; benzo[a]pyrene [PMID 27901495]; bisphenol A [PMID 31629898, 37567409]; butan-1-ol [PMID 29432896]; butanal [PMID 26079696]; caffeine [PMID 31195006, 35688186]; copper(II) sulfate [PMID 19549813]; disodium selenite [PMID 18175754]; disulfiram [PMID 24690739]; enzyme inhibitor [PMID 23301498]; ivermectin [PMID 32959892]; lead(0) [PMID 31636367]; menadione [PMID 20044591]; ozone [PMID 32699268, 32845096, 35430440]; phenol red [PMID 31629898].
RAB5C is affected by pirinixic acid [PMID 19710929]; propanal [PMID 26079696]; sodium arsenite [PMID 34032870]; tamibarotene [PMID 15498508]; tert-butyl hydroperoxide [PMID 29432895]; torcetrapib [PMID 23228038]; valproic acid [PMID 23179753, 25979313]; volatile organic compound [PMID 32699268].